Organism: Arabidopsis thaliana
Source: AraCyc 15.0

Reaction steps:
1. a (5Z)-alkan-5-enoyl-CoA + oxygen => a (2E,5Z)-alka-2,5-dienoyl-CoA + hydrogen peroxide (EC 1.3.3.6)
   enzyme: acyl-CoA oxidase, encoded by ACX1 (AT4G16760.1), AT3G51840.1, AT5G65110.1; evidence: experimental, PMID 10212254
   enzyme: acyl-CoA oxidase, encoded by AT1G06310.1, AT3G06690.1; evidence: computational
   enzyme: acyl-CoA oxidase, encoded by AT1G06290.1; located in peroxisome; evidence: experimental, PMID 10212254
2. a (2E,5Z)-alka-2,5-dienoyl-CoA => a (3E,5Z)-alka-3,5-dienoyl-CoA (EC 5.3.3.8)
   no enzyme is linked to this step in the database
3. a (3E,5Z)-alka-3,5-dienoyl-CoA => a (2E,4E)-alka-2,4-dienoyl-CoA (EC 5.3.3)
   enzyme: delta3,5-delta2,4-dienoyl-CoA isomerase, encoded by AT5G43280.1; located in peroxisome; evidence: experimental, PMID 16040662. Note: Delta3,5-delta2,4-dienoyl-CoA isomerase activity of the Arabidopsis DCI1 was demonstrated in an in vitro enzyme assay where 3,5,8,11,14-eicosapentaenoyl-CoA was shown to be converted to 2,4,8,11,14-eicosapentaenoyl-CoA. The Arabidopsis DCI1 gene also complements the yeast Dci1 mutant.   No delta3,delta2-enoyl-CoA isomerase activity could be detected in the Arabidopsis DCI1 in the in vitro enzyme assay.
4. a (2E,4E)-alka-2,4-dienoyl-CoA + NADPH => a (3E)-alk-3-enoyl-CoA + NADP+ (EC 1.3.1.34)
   no enzyme is linked to this step in the database
5. a (3E)-alk-3-enoyl-CoA => a trans-2-enoyl-CoA (EC 5.3.3.8)
   enzyme: delta3, delta2-enoyl-CoA isomerase, encoded by AT4G14440.1, IBR10 (AT4G14430.1), AT1G65520.1; evidence: experimental, PMID 18657232

Genes (10): ACX1, ACX6, ACX3, ACX4, AT3G06690, ACX2, DCI1, HCD1, IBR10, ECI1

This is the pathway fatty acid beta-oxidation V (unsaturated, odd number, di-isomerase-dependent)

Identifier: PWY-6837
Pathway class: Fatty Acid Degradation
Evidence: experimental
References: PMID 16040662

Summary:
This is an alternative degradation route of fatty acids with cis-double bonds on odd-number carbons, for example, oleate, that was proposed after the identification of a delta3,5-delta2,4-dienoyl-CoA isomerase from yeast [PMID 10455114]. The physiological role of the yeast DCI1 however remains unclear since yeast mutants with a deletion in DCI1 showed no deficiency in utilization of oleate [PMID 10455114]. Later, this pathway was thought to be present in Arabidopsis based on the identification of the Arabidopsis DCI1 [PMID 16040662, 17434787]. No genetics data are available for the Arabidopsis DCI1 thus its physiological role in fatty acid degradation is still unclear.

In this pathway, unsaturated fatty acids with cis-double bonds on odd-number carbons (i.e. a double bond on the 9th position in the case of oleate) are converted to cis-5-enoyl-CoA after two rounds of core beta oxidation cycle. Instead of continuing for another round of core beta-oxidation cycle which would yield cis-3-enoyl-CoA to enter fatty acid β-oxidation III (unsaturated, odd number), cis-5-enoyl-CoA once being oxidized to trans-2,cis-5-dienoyl-CoA exits the core beta oxidation. It is converted to trans-3,cis-5-dienoyl-CoA by delta3,delta2-enoyl-CoA isomerase. Trans-3,cis-5-dienoyl-CoA is then converted by the di-isomerase delta3,5-delta2,4-dienoyl-CoA isomerase to trans-2,trans-4-dienoyl-CoA. The latter is further converted to trans-3-enoyl-CoA by 2,4-dienoyl-CoA reductase. Finally, trans-3-enoyl-CoA is converted to trans-2-enoyl-CoA to reenter core beta oxidation for complete degradation.
